Beta-2-microglobulin precursor [Contains: Beta-2-microglobulin variant pI 5.3] (gene B2M, UniProt P61769, HMDBP02198, locus 15q21-q22.2)

Organism: Homo sapiens
Type: enzyme
Location: Secreted
Specific function: Beta-2-microglobulin is the beta-chain of major histocompatibility complex class I molecules
Domains: C1-set (PF07654)

Associated metabolites
3-Indolebutyric acid (PMID 10592235)

References
PMID 3312414, PMID 6171820, PMID 4586824, PMID 7554280, PMID 3309677, PMID 2038058, PMID 7862664, PMID 8624812, PMID 1390678